butyrate (Homo sapiens): relations recorded in Recon X
These relations were computed from reaction records, so a cited paper may support only one of the underlying steps.

butyrate is used to produce adenosine 5'-monophosphate [PMID 3297476, 11470804]; butyryl-CoA(4-) [PMID 3297476, 7907320, 11470804, 11772874, 17278971, 18192838].
butyrate reacts with coenzyme A(4-) [PMID 3297476, 11470804].